amaranthin biosynthesis

Organisms with evidence: not recorded in this copy
Source: MetaCyc

Identifier: PWY-5400
Pathway class: Betalaine Alkaloid Biosynthesis
Part of: superpathway of betalain biosynthesis
Linked pathways: cyclo-dopa 5-O-glucoside -> betacyanin biosynthesis
Expected taxonomic range: Fungi; Caryophyllales
Expected taxonomic range: Fungi; Caryophyllales

Reactions in order:
1. UDP-α-D-glucuronate + cyclo-dopa 5-O-glucoside => cyclo-dopa glucuronosyl glucoside + UDP + H+ (EC 2.4.1.-; RXN-8484)
   enzyme: UDP-glucuronic acid: cyclo-DOPA 5-glucoside glucuronosyltransferase, gene not recorded
2. 2 H+ + cyclo-dopa glucuronosyl glucoside + betalamate => amaranthin + H2O (RXN-8485; spontaneous)
3. amaranthin + 1-O-(4-coumaroyl)-β-D-glucose => celosianin I + D-glucopyranose (EC 2.3.1.-; RXN-8492)
   enzyme: 1-O-hydroxycinnamoyl-β-glucose:amaranthin O-hydroxycinnamoyl transferase, gene not recorded
4. amaranthin + 1-O-feruloyl-β-D-glucose => celosianin II + D-glucopyranose (EC 2.3.1.-; RXN-8493)
   enzyme: 1-O-hydroxycinnamoyl-β-glucose: amaranthin O-hydroxycinnamoyl transferase, gene not recorded (protein 1-O-hydroxycinnamoyl-β-glucose:amaranthin O-hydroxycinnamoyl transferase)
   follows step 2
